A compound

Properties
Formula: C7H3Cl3O2
Exact mass: 223.9199
Mol weight: 225.4565

Classification
Pesticides > Pesticides > Herbicides > Benzoic acid herbicides

This compound is 2,3,6-TBA.
KEGG compound C18767
Also called: 2,3,6-Trichlorobenzoic acid

Cross-references
CAS: 50-31-7
PubChem: 124489441
ChEBI: 81946
